MNXR198969: ferulate:CoA ligase (AMP-forming)

Reaction: diphosphate (MNXM11) + (E)-feruloyl-CoA (MNXM1369395) + AMP (MNXM728294) = ATP (MNXM3) + (E)-ferulate (MNXM573) + CoA (MNXM727276)
Mass and charge balanced.
Compounds:
- diphosphate (MNXM11; chebi:33019), HO7P2, charge -3, SMILES [H]OP(=O)([O-])OP(=O)([O-])[O-]
- (E)-feruloyl-CoA (MNXM1369395; chebi:87305), C31H40N7O19P3S, charge -4, SMILES COC1=CC(/C=C/C(=O)SCCNC(=O)CCNC(=O)[C@H](O)C(C)(C)COP(=O)([O-])OP(=O)([O-])OC[C@H]2O[C@@H](N3C=NC4=C3N=CN=C4N)[C@H](O)[C@@H]2OP(=O)([O-])[O-])=CC=C1O
- AMP (MNXM728294; chebi:456215), C10H12N5O7P, charge -2, SMILES NC1=NC=NC2=C1N=CN2[C@@H]1O[C@H](COP(=O)([O-])[O-])[C@@H](O)[C@H]1O
- ATP (MNXM3; chebi:30616), C10H12N5O13P3, charge -4, SMILES NC1=NC=NC2=C1N=CN2[C@@H]1O[C@H](COP(=O)([O-])OP(=O)([O-])OP(=O)([O-])[O-])[C@@H](O)[C@H]1O
- (E)-ferulate (MNXM573; chebi:29749), C10H9O4, charge -1, SMILES COC1=CC(/C=C/C(=O)[O-])=CC=C1O
- CoA (MNXM727276; chebi:57287), C21H32N7O16P3S, charge -4, SMILES CC(C)(COP(=O)([O-])OP(=O)([O-])OC[C@H]1O[C@@H](N2C=NC3=C2N=CN=C3N)[C@H](O)[C@@H]1OP(=O)([O-])[O-])[C@@H](O)C(=O)NCCC(=O)NCCS
EC numbers: 6.2.1.12 (4-coumarate--CoA ligase); 6.2.1.34 (trans-feruloyl-CoA synthase)

The same reaction in each source database:
- KEGG R02194 (ferulate:CoA ligase (AMP-forming)): ATP + Ferulate + CoA <=> AMP + Diphosphate + Feruloyl-CoA
- MetaCyc 6.2.1.34-RXN: ferulate + ATP + coenzyme A => feruloyl-CoA + AMP + diphosphate
- Rhea 36251: (E)-ferulate + ATP + CoA = (E)-feruloyl-CoA + AMP + diphosphate
- ModelSEED rxn01571 (Ferulate:CoA ligase (AMP-forming); CoA ligase (AMP-forming); R02194; ferulate:CoA ligase (ATP-hydrolysing); ferulate:CoASH ligase (ATP-hydrolysing); feruloyl coenzyme A synthetase (AMP forming); trans-ferulate:CoASH ligase (ATP-hydrolysing); trans-feruloyl-CoA synthase; trans-feruloyl-CoA synthetase; trans-feruloyl-coa synthetase): ATP + CoA + Ferulate = PPi + AMP + H+ + Feruloyl-CoA
- ModelSEED rxn33619 (CoA ligase (AMP-forming); Ferulate:CoA ligase (AMP-forming); ferulate:CoA ligase (ATP-hydrolysing); ferulate:CoASH ligase (ATP-hydrolysing); feruloyl coenzyme A synthetase (AMP forming); rxn1069_x; trans-ferulate:CoASH ligase (ATP-hydrolysing); trans-feruloyl-CoA synthase; trans-feruloyl-CoA synthetase; trans-feruloyl-coa synthetase): ATP + CoA + Ferulate = PPi + AMP + H+ + Feruloyl-CoA
